MNXR176471: TRANS-RXN-167.cp

Reaction: N-acetyl-beta-D-glucosamine 6-phosphate [side 1] + pyruvate [side 1] = N-acetyl-beta-D-glucosamine [side 2] + phosphoenolpyruvate [side 1]
Mass and charge balanced. Transport between compartments.
Compounds:
- N-acetyl-beta-D-glucosamine 6-phosphate (MNXM1364174; chebi:58826), C8H14NO9P, charge -2, SMILES CC(=O)N[C@@H]1[C@@H](O)[C@H](O)[C@@H](COP(=O)([O-])[O-])O[C@H]1O
- pyruvate (MNXM23; chebi:15361), C3H3O3, charge -1, SMILES CC(=O)C(=O)[O-]
- N-acetyl-beta-D-glucosamine (MNXM2138; chebi:28009), C8H15NO6, charge 0, SMILES CC(=O)N[C@@H]1[C@@H](O)[C@H](O)[C@@H](CO)O[C@H]1O
- phosphoenolpyruvate (MNXM73; chebi:58702), C3H2O6P, charge -3, SMILES C=C(OP(=O)([O-])[O-])C(=O)[O-]

The same reaction in each source database:
- ModelSEED rxn23065 (TRANS-RXN-167.cp): Phosphoenolpyruvate [inside] + N-Acetyl-beta-D-glucosamine [outside] = Pyruvate [inside] + N-Acetyl-D-glucosamine 6-phosphate [inside]
